Organism: Rhizobium meliloti (strain 1021) (Ensifer meliloti) (Sinorhizobium meliloti)

Sub-pathway: acetyl-CoA from acetate
Step 1 of 2: Acetate kinase, gene ackA (RB0850), UniProt P58382, EC 2.7.2.1
  acetate + ATP = acetyl phosphate + ADP [RHEA:11352]
  Cofactors: Mg(2+), Mn(2+)
  Location: Cytoplasm
  Evidence for the pathway: by sequence model

Pathway: acetyl-CoA biosynthesis (metabolic intermediate biosynthesis) in Rhizobium meliloti (strain 1021) (Ensifer meliloti) (Sinorhizobium meliloti).
